KCTD19: pathway-derived functional interactions
Reactome functional interaction network. Organism: Homo sapiens.

KCTD19 is acted on by [expression control] SPI1.